Wnt signaling within the breast cancer TME
Role of the Wnt signaling pathway in the complex microenvironment of breast cancer and prospects for therapeutic potential (Review). Meng Xuan Sun, et al. Int J Oncol. 2025 May;66(5). PMC12068849, F3

Wnt signaling within the breast cancer TME. Macrophages, T cells, regulatory T cells, fibroblasts, mesenchymal cells, VEGF and exosomes interact with the Wnt signaling pathway in the breast cancer TME. The hypoxic microenvironment, mechanical stress and tumor acidity also influence the Wnt signaling pathway. TME, tumor microenvironment; VEGF, vascular endothelial growth factor; TAM, tumor-associated macrophage; CCL, C-C motif chemokine ligand; DKK, dickkopf; DVL, dishevelled; SMA, smooth muscle actin; CAF, cancer-associated fibroblast; NRP, neuropilin; BMDC, bone marrow-derived dendritic cell; NUMB, protein numb homolog; ABCD, ATP-binding cassette sub-family D; miR, microRNA; RYK, receptor-like tyrosine kinase; RBM5-AS1, RNA binding motif protein 5 antisense RNA 1; HIF, hypoxia-inducible factor; GSK, glycogen synthase kinase; MCI, mitochondrial complex I; TCF, T cell factor; CiDA, compression-induced dedifferentiated adipocyte; Gli2, GLI family zinc finger 2; PTHrP, parathyroid hormone-related protein

Text mining of the figure suggests these Homo sapiens genes: CD68, TAM, WNT5A, CD163, DVL2, VEGFA, CCL2, DKK1, BCL9, DKK3, CD4, FOXP3, CTNNB1, CD81, NRP1, RBM5-AS1, RUNX2, TCF4, HIF1A, NUMB, ABCD2, GLI2, MIR1236, SLC9A1, RYK, SOX4
